Arachidonic acid metabolism
KEGG reference pathway map00590
Class: Metabolism > Lipid metabolism

Reactions
Phosphatidylcholine <=> Arachidonate. Reaction R01317: Phosphatidylcholine + H2O <=> 1-Acyl-sn-glycero-3-phosphocholine + Arachidonate [EC 3.1.1.4]. Catalysed by secretory phospholipase A2 (PLA2G, SPLA2, K01047); phospholipase A1/A2 (pldA, K01058); phospholipase B1, membrane-associated (PLB1, PLB, K14621); TAG lipase / steryl ester hydrolase / phospholipase A2 / LPA acyltransferase (TGL4, K14674); cytosolic phospholipase A2 (PLA2G4, CPLA2, K16342); calcium-independent phospholipase A2 (PLA2G6, IPLA2, K16343); HRAS-like suppressor 3 (PLA2G16, K16817). Genes: human PLA2G10BP, PLA2G2D, PLA2G2E, PLA2G2C, PLA2G3, PLA2G1B, PLA2G2A, PLA2G5, PLA2G2F, PLA2G12A, PLA2G10, PLA2G12B, PLB1, PLA2G4B, PLA2G4E, PLA2G4F, PLA2G4D, PLA2G4A, PLA2G4C, JMJD7-PLA2G4B, PLA2G6, PLAAT3, PLAAT2; budding yeast TGL4, TGL5; Arabidopsis PLA2-ALPHA, SDP1-LIKE, SDP1; E. coli pldA.
Arachidonate => Prostaglandin G2. Reaction R01590: Arachidonate + 2 Oxygen <=> Prostaglandin G2 [EC 1.14.99.1]. Catalysed by prostaglandin-endoperoxide synthase 1 (PTGS1, COX1, K00509); prostaglandin-endoperoxide synthase 2 (PTGS2, COX2, K11987). Genes: human PTGS1, PTGS2.
Prostaglandin G2 => Prostaglandin H2. Reaction R00073: Prostaglandin H2 + Acceptor + H2O <=> Prostaglandin G2 + Reduced acceptor [EC 1.14.99.1]. Catalysed by prostaglandin-endoperoxide synthase 1 (PTGS1, COX1, K00509); prostaglandin-endoperoxide synthase 2 (PTGS2, COX2, K11987). Genes: human PTGS1, PTGS2.
Prostaglandin H2 => Prostaglandin F2alpha. Reaction R02264: Prostaglandin H2 + NADPH + H+ <=> Prostaglandin F2alpha + NADP+ [EC 1.1.1.-]. Catalysed by 9,11-endoperoxide prostaglandin H2 reductase (PGFS, K23486).
Prostaglandin F2alpha => 15-Keto-prostaglandin F2alpha. Reaction R02683: Prostaglandin F2alpha + NAD+ <=> 15-Keto-prostaglandin F2alpha + NADH + H+ [EC 1.1.1.141, 1.1.1.196]. Catalysed by 15-hydroxyprostaglandin dehydrogenase (NAD) (HPGD, K00069). Genes: human HPGD.
Reaction R02265: Prostaglandin H2 <=> Prostaglandin E2 [EC 5.3.99.3]. Catalysed by microsomal prostaglandin-E synthase 2 (PTGES2, K05309); microsomal prostaglandin-E synthase 1 (PTGES, K15729); cytosolic prostaglandin-E synthase (PTGES3, K15730). Genes: human PTGES2, PTGES, PTGES3; Arabidopsis AT5G42150.
Prostaglandin E2 => (5Z,13E)-11alpha-Hydroxy-9,15-dioxoprost-5,13-dienoate. Reaction R02580: Prostaglandin E2 + NAD+ <=> (5Z,13E)-11alpha-Hydroxy-9,15-dioxoprost-5,13-dienoate + NADH + H+ [EC 1.1.1.141]. Catalysed by 15-hydroxyprostaglandin dehydrogenase (NAD) (HPGD, K00069). Genes: human HPGD.
(5Z,13E)-11alpha-Hydroxy-9,15-dioxoprost-5,13-dienoate => (5Z)-11alpha-Hydroxy-9,15-dioxoprostanoate. Reaction R04556: (5Z)-11alpha-Hydroxy-9,15-dioxoprostanoate + NAD+ <=> (5Z,13E)-11alpha-Hydroxy-9,15-dioxoprost-5,13-dienoate + NADH + H+ [EC 1.3.1.48]. Catalysed by prostaglandin reductase 3 (PTGR3, ZADH2, K07119); prostaglandin reductase 1 (PTGR1, LTB4DH, K13948); prostaglandin reductase 2 (PTGR2, ZADH1, K13949). Genes: human PTGR3, PTGR1, PTGR2.
(5Z,13E)-11alpha-Hydroxy-9,15-dioxoprost-5,13-dienoate => (5Z)-11alpha-Hydroxy-9,15-dioxoprostanoate. Reaction R04557: (5Z)-11alpha-Hydroxy-9,15-dioxoprostanoate + NADP+ <=> (5Z,13E)-11alpha-Hydroxy-9,15-dioxoprost-5,13-dienoate + NADPH + H+ [EC 1.3.1.48]. Catalysed by prostaglandin reductase 3 (PTGR3, ZADH2, K07119); prostaglandin reductase 1 (PTGR1, LTB4DH, K13948); prostaglandin reductase 2 (PTGR2, ZADH1, K13949). Genes: human PTGR3, PTGR1, PTGR2.
Prostaglandin E2 => Prostaglandin F2alpha. Reaction R02581: Prostaglandin F2alpha + NADP+ <=> Prostaglandin E2 + NADPH + H+ [EC 1.1.1.184, 1.1.1.189]. Catalysed by carbonyl reductase 1 (CBR1, K00079); carbonyl reductase 2 (CBR2, K00081); carbonyl reductase 3 (CBR3, K00084). Genes: human CBR1, CBR3; Arabidopsis AT3G59710, AT5G51030, AT5G61830.
Prostaglandin E2 => Prostaglandin A2. Reaction R02583: Prostaglandin E2 <=> Prostaglandin A2 + H2O.
Reaction R05056: Prostaglandin A2 <=> Prostaglandin C2.
Prostaglandin C2 => Prostaglandin B2. Reaction R05057: Prostaglandin B2 <=> Prostaglandin C2.
Reaction R02266: Prostaglandin H2 <=> Prostaglandin D2 [EC 5.3.99.2]. Catalysed by prostaglandin-H2 D-isomerase (PTGDS, K01830); prostaglandin-H2 D-isomerase / glutathione transferase (HPGDS, K04097). Genes: human HPGDS, PTGDS.
Prostaglandin D2 => 11-epi-Prostaglandin F2alpha. Reaction R02799: 11-epi-Prostaglandin F2alpha + NADP+ <=> Prostaglandin D2 + H+ + NADPH [EC 1.1.1.188]. Catalysed by aldo-keto reductase family 1 member C3 (AKR1C3, K04119). Genes: human AKR1C8, AKR1C3.
Prostaglandin D2 => (5Z,13E)-9alpha-Hydroxy-11,15-dioxoprosta-5,13-dienoate. Reaction R02800: Prostaglandin D2 + NADP+ <=> (5Z,13E)-9alpha-Hydroxy-11,15-dioxoprosta-5,13-dienoate + NADPH + H+ [EC 1.1.1.196]. Enzyme: 15-hydroxyprostaglandin-D dehydrogenase (NADP+).
Prostaglandin D2 => Prostaglandin J2. Reaction R02801: Prostaglandin D2 <=> Prostaglandin J2 + H2O.
Reaction R05058: Prostaglandin J2 <=> Delta-12-Prostaglandin J2.
Delta-12-Prostaglandin J2 => 15-Deoxy-Delta12,14-PGJ2. Reaction R07067: Delta-12-Prostaglandin J2 <=> 15-Deoxy-Delta12,14-PGJ2 + H2O.
Reaction R02267: Prostaglandin H2 <=> Prostaglandin I2 [EC 5.3.99.4]. Catalysed by prostacyclin synthase (PTGIS, CYP8A, K01831). Genes: human PTGIS.
Prostaglandin I2 => (5Z,13E)-6,9alpha-Epoxy-11alpha-hydroxy-15-oxoprosta-5,13-dienoate. Reaction R03520: Prostaglandin I2 + NADP+ <=> (5Z,13E)-6,9alpha-Epoxy-11alpha-hydroxy-15-oxoprosta-5,13-dienoate + NADPH + H+ [EC 1.1.1.231]. Enzyme: 15-hydroxyprostaglandin-I dehydrogenase (NADP+).
Prostaglandin I2 => 6-Keto-prostaglandin F1alpha. Reaction R03521: Prostaglandin I2 + H2O <=> 6-Keto-prostaglandin F1alpha. Non-enzymatic.
6-Keto-prostaglandin F1alpha => 6-Keto-prostaglandin E1. Reaction R05059: 6-Keto-prostaglandin F1alpha + Acceptor <=> 6-Keto-prostaglandin E1 + Reduced acceptor.
Reaction R02268: Prostaglandin H2 <=> Thromboxane A2 [EC 5.3.99.5]. Catalysed by thromboxane-A synthase (TBXAS1, CYP5A, K01832). Genes: human TBXAS1.
Thromboxane A2 => Thromboxane B2. Reaction R03878: Thromboxane A2 + H2O <=> Thromboxane B2. Non-enzymatic.
Thromboxane B2 => 11-Dehydro-thromboxane B2. Reaction R05060: Thromboxane B2 + Acceptor <=> 11-Dehydro-thromboxane B2 + Reduced acceptor.
Prostaglandin H2 => Prostaglandin F2alpha. Reaction R09506: Thioredoxin + Prostaglandin H2 <=> Thioredoxin disulfide + Prostaglandin F2alpha [EC 1.11.1.20]. Catalysed by prostamide/prostaglandin F2alpha synthase (PRXL2B, FAM213B, K15717). Genes: human PRXL2B.
Arachidonate => 15(S)-HPETE. Reaction R01593: Arachidonate + Oxygen <=> 15(S)-HPETE [EC 1.13.11.33]. Catalysed by arachidonate 15-lipoxygenase (ALOX15, K00460); arachidonate 15-lipoxygenase (second type) / 8-lipoxygenase (S-type) (ALOX15B, K08022); arachidonate 15-lipoxygenase (loxA, K19246). Genes: human ALOX15, ALOX15B.
15(S)-HPETE => (15S)-15-Hydroxy-5,8,11-cis-13-trans-eicosatetraenoate. Reaction R07035: 2 Glutathione + 15(S)-HPETE <=> Glutathione disulfide + (15S)-15-Hydroxy-5,8,11-cis-13-trans-eicosatetraenoate + H2O [EC 1.11.1.12]. Catalysed by phospholipid-hydroperoxide glutathione peroxidase (GPX4, K05361). Genes: human GPX4.
(15S)-15-Hydroxy-5,8,11-cis-13-trans-eicosatetraenoate => 15-OxoETE. Reaction R04517: (15S)-15-Hydroxy-5,8,11-cis-13-trans-eicosatetraenoate + NAD+ <=> 15-OxoETE + NADH + H+ [EC 1.1.1.232]. Enzyme: 15-hydroxyicosatetraenoate dehydrogenase.
(15S)-15-Hydroxy-5,8,11-cis-13-trans-eicosatetraenoate => 15-OxoETE. Reaction R04518: (15S)-15-Hydroxy-5,8,11-cis-13-trans-eicosatetraenoate + NADP+ <=> 15-OxoETE + NADPH + H+ [EC 1.1.1.232]. Enzyme: 15-hydroxyicosatetraenoate dehydrogenase.
Reaction R07042: 15(S)-HPETE <=> 15H-11,12-EETA [EC 1.14.14.1]. Catalysed by cytochrome P450 family 2 subfamily C (CYP2C, K07413); cytochrome P450 family 2 subfamily J (CYP2J, K07418); cytochrome P450 family 2 subfamily C8 (CYP2C8, K17718). Genes: human CYP2C19, CYP2C8, CYP2C9, CYP2C18, CYP2J2.
15H-11,12-EETA => 11,12,15-THETA. Reaction R07044: 15H-11,12-EETA + H2O <=> 11,12,15-THETA [EC 1.14.14.1]. Catalysed by cytochrome P450 family 2 subfamily J (CYP2J, K07418). Genes: human CYP2J2.
Reaction R07043: 15(S)-HPETE <=> 11H-14,15-EETA [EC 1.14.14.1]. Catalysed by cytochrome P450 family 2 subfamily C (CYP2C, K07413); cytochrome P450 family 2 subfamily J (CYP2J, K07418); cytochrome P450 family 2 subfamily C8 (CYP2C8, K17718). Genes: human CYP2C19, CYP2C8, CYP2C9, CYP2C18, CYP2J2.
11H-14,15-EETA => 11,14,15-THETA. Reaction R07045: 11H-14,15-EETA + H2O <=> 11,14,15-THETA [EC 1.14.14.1]. Catalysed by cytochrome P450 family 2 subfamily J (CYP2J, K07418). Genes: human CYP2J2.
Arachidonate => 8(R)-HPETE. Reaction R01594: Arachidonate + Oxygen <=> 8(R)-HPETE [EC 1.13.11.40]. Catalysed by arachidonate 8-lipoxygenase / allene oxide synthase (AOS, K26082).
Arachidonate => 5(S)-HPETE. Reaction R01595: Arachidonate + Oxygen <=> 5(S)-HPETE [EC 1.13.11.34]. Catalysed by arachidonate 5-lipoxygenase (ALOX5, K00461). Genes: human ALOX5.
5(S)-HPETE => Leukotriene A4. Reaction R03058: 5(S)-HPETE <=> Leukotriene A4 + H2O [EC 1.13.11.34]. Catalysed by arachidonate 5-lipoxygenase (ALOX5, K00461). Genes: human ALOX5.
Leukotriene A4 => Leukotriene B4. Reaction R03057: Leukotriene A4 + H2O <=> Leukotriene B4 [EC 3.3.2.6]. Catalysed by leukotriene-A4 hydrolase (LTA4H, K01254). Genes: human LTA4H; budding yeast LAP2; Arabidopsis AT5G13520.
Leukotriene B4 => 12-Keto-leukotriene B4. Reaction R03863: Leukotriene B4 + NAD+ <=> 12-Keto-leukotriene B4 + H+ + NADH [EC 1.3.1.48]. Catalysed by prostaglandin reductase 3 (PTGR3, ZADH2, K07119); prostaglandin reductase 1 (PTGR1, LTB4DH, K13948); prostaglandin reductase 2 (PTGR2, ZADH1, K13949). Genes: human PTGR3, PTGR1, PTGR2.
Leukotriene B4 => 12-Keto-leukotriene B4. Reaction R03864: Leukotriene B4 + NADP+ <=> 12-Keto-leukotriene B4 + H+ + NADPH [EC 1.3.1.48]. Catalysed by prostaglandin reductase 3 (PTGR3, ZADH2, K07119); prostaglandin reductase 1 (PTGR1, LTB4DH, K13948); prostaglandin reductase 2 (PTGR2, ZADH1, K13949). Genes: human PTGR3, PTGR1, PTGR2.
Leukotriene B4 => 20-OH-Leukotriene B4. Reaction R03866: Leukotriene B4 + [Reduced NADPH---hemoprotein reductase] + Oxygen <=> 20-OH-Leukotriene B4 + [Oxidized NADPH---hemoprotein reductase] + H2O [EC 1.14.14.94]. Catalysed by phylloquinone omega-hydroxylase / docosahexaenoic acid omega-hydroxylase / leukotriene-B4 20-monooxygenase (CYP4F2_3, K17726). Genes: human CYP4F3, CYP4F2.
Reaction R04616: 20-OH-Leukotriene B4 <=> 20-COOH-Leukotriene B4.
Leukotriene A4 => Leukotriene C4. Reaction R03059: Leukotriene A4 + Glutathione <=> Leukotriene C4 [EC 4.4.1.20]. Catalysed by leukotriene-C4 synthase (LTC4S, K00807). Genes: human LTC4S.
Leukotriene C4 => Leukotriene D4. Reaction R09875: Leukotriene C4 + H2O <=> Leukotriene D4 + L-Glutamate [EC 3.4.19.14]. Catalysed by gamma-glutamyltranspeptidase / glutathione hydrolase / leukotriene-C4 hydrolase (GGT1_5, CD224, K18592). Genes: human GGT2, GGT1, GGT5; Arabidopsis GGT3, GGT4, GGT1, GGT2.
Leukotriene D4 => Leukotriene E4. Reaction R05055: Leukotriene D4 + H2O <=> Leukotriene E4 + Glycine [EC 2.3.2.-].
Leukotriene E4 => 20-Hydroxyleukotriene E4. Reaction R04256: Leukotriene E4 + Oxygen + NADPH + H+ <=> 20-Hydroxyleukotriene E4 + NADP+ + H2O [EC 1.14.13.34]. Enzyme: leukotriene-E4 20-monooxygenase.
Leukotriene E4 => Leukotriene F4. Reaction R05207: Leukotriene E4 + L-Glutamate <=> Leukotriene F4 + H2O [EC 2.3.2.-].
5(S)-HPETE => 5(S)-HETE. Reaction R07034: 2 Glutathione + 5(S)-HPETE <=> Glutathione disulfide + 5(S)-HETE + H2O [EC 1.11.1.12]. Catalysed by phospholipid-hydroperoxide glutathione peroxidase (GPX4, K05361). Genes: human GPX4.
5(S)-HETE => 5-OxoETE. Reaction R13040: 5(S)-HETE + NADP+ <=> 5-OxoETE + NADPH + H+ [EC 1.1.1.-].
Arachidonate => 12(S)-HPETE. Reaction R01596: Arachidonate + Oxygen <=> 12(S)-HPETE [EC 1.13.11.31]. Catalysed by arachidonate 12-lipoxygenase (ALOX12, K00458). Genes: human ALOX12.
Reaction R07039: 12(S)-HPETE <=> Hepoxilin A3 [EC 5.4.4.7]. Catalysed by hydroperoxy icosatetraenoate dehydratase/isomerase (ALOXE3, K18684). Genes: human ALOXE3.
Hepoxilin A3 => Trioxilin A3. Reaction R07036: Hepoxilin A3 + H2O <=> Trioxilin A3 [EC 3.3.2.7]. Enzyme: hepoxilin-epoxide hydrolase.
Reaction R07040: 12(S)-HPETE <=> Hepoxilin B3 [EC 5.4.4.7, 5.4.4.-]. Catalysed by hydroperoxy icosatetraenoate dehydratase/isomerase (ALOXE3, K18684). Genes: human ALOXE3.
Hepoxilin B3 => Trioxilin B3. Reaction R07037: Hepoxilin B3 + H2O <=> Trioxilin B3 [EC 3.3.2.-].
12(S)-HPETE => 12(S)-HETE. Reaction R13043: 2 Glutathione + 12(S)-HPETE <=> Glutathione disulfide + 12(S)-HETE + H2O [EC 1.11.1.12]. Catalysed by phospholipid-hydroperoxide glutathione peroxidase (GPX4, K05361). Genes: human GPX4.
12(S)-HPETE => 12-OxoETE. Reaction R13045: 12(S)-HPETE <=> 12-OxoETE + H2O [EC 4.2.1.152]. Catalysed by hydroperoxy icosatetraenoate dehydratase/isomerase (ALOXE3, K18684). Genes: human ALOXE3.
Arachidonate => 12(R)-HPETE. Reaction R07038: Arachidonate + Oxygen <=> 12(R)-HPETE [EC 1.13.11.-]. Catalysed by arachidonate 12-lipoxygenase (R-type) (ALOX12B, K08021). Genes: human ALOX12B.
12(R)-HPETE => 12-OxoETE. Reaction R13044: 12(R)-HPETE <=> 12-OxoETE + H2O [EC 4.2.1.152]. Catalysed by hydroperoxy icosatetraenoate dehydratase/isomerase (ALOXE3, K18684). Genes: human ALOXE3.
Arachidonate => 20-HETE. Reaction R07041: Arachidonate + [Reduced NADPH---hemoprotein reductase] + Oxygen <=> 20-HETE + [Oxidized NADPH---hemoprotein reductase] + H2O [EC 1.14.14.80]. Catalysed by long-chain fatty acid omega-monooxygenase (CYP2U1, K07422); long-chain fatty acid omega-monooxygenase (CYP4A, K07425); phylloquinone omega-hydroxylase / docosahexaenoic acid omega-hydroxylase / leukotriene-B4 20-monooxygenase (CYP4F2_3, K17726). Genes: human CYP2U1, CYP4A11, CYP4A22, CYP4F3, CYP4F2.
Arachidonate => 19(S)-HETE. Reaction R07046: Arachidonate + [Reduced NADPH---hemoprotein reductase] + Oxygen <=> 19(S)-HETE + [Oxidized NADPH---hemoprotein reductase] + H2O [EC 1.14.14.1, 1.14.14.80, 1.14.14.-]. Catalysed by cytochrome P450 family 2 subfamily E1 (CYP2E1, K07415); cytochrome P450 family 2 subfamily J (CYP2J, K07418); long-chain fatty acid omega-monooxygenase (CYP2U1, K07422); long-chain fatty acid omega-monooxygenase (CYP4A, K07425); cytochrome P450 family 2 subfamily C19 (CYP2C19, K17721); cytochrome P450 family 4 subfamily F8 (CYP4F8, K17728). Genes: human CYP2E1, CYP2J2, CYP2U1, CYP4A11, CYP4A22, CYP2C19, CYP4F8.
Arachidonate => 11(R)-HPETE. Reaction R07047: Arachidonate + Oxygen <=> 11(R)-HPETE [EC 1.13.11.-].
Arachidonate => 14,15-EET. Reaction R07048: Arachidonate + Oxygen + NADPH + H+ <=> 14,15-EET + NADP+ + H2O [EC 1.14.14.1, 1.14.14.-]. Catalysed by cytochrome P450 family 2 subfamily B (CYP2B, K07412); cytochrome P450 family 2 subfamily C (CYP2C, K07413); cytochrome P450 family 2 subfamily J (CYP2J, K07418); cytochrome P450 family 2 subfamily B6 (CYP2B6, K17709); cytochrome P450 family 2 subfamily C8 (CYP2C8, K17718); cytochrome P450 family 2 subfamily C9 (CYP2C9, K17719). Genes: human CYP2B6, CYP2C19, CYP2C8, CYP2C9, CYP2C18, CYP2J2.
14,15-EET => 14,15-DHET. Reaction R07108: 14,15-EET + H2O <=> 14,15-DHET [EC 3.3.2.10]. Catalysed by soluble epoxide hydrolase / lipid-phosphate phosphatase (EPHX2, K08726). Genes: human EPHX2.
Arachidonate => 9(S)-HPETE. Reaction R07049: Arachidonate + Oxygen <=> 9(S)-HPETE [EC 1.13.11.-].
Arachidonate => 11,12-EET. Reaction R07050: Arachidonate + Oxygen + NADPH + H+ <=> 11,12-EET + NADP+ + H2O [EC 1.14.14.1, 1.14.14.-]. Catalysed by cytochrome P450 family 2 subfamily B (CYP2B, K07412); cytochrome P450 family 2 subfamily C (CYP2C, K07413); cytochrome P450 family 2 subfamily J (CYP2J, K07418); long-chain fatty acid omega-monooxygenase (CYP4A, K07425); cytochrome P450 family 2 subfamily B6 (CYP2B6, K17709); cytochrome P450 family 2 subfamily C8 (CYP2C8, K17718); cytochrome P450 family 2 subfamily C9 (CYP2C9, K17719). Genes: human CYP2B6, CYP2C19, CYP2C8, CYP2C9, CYP2C18, CYP2J2, CYP4A11, CYP4A22.
11,12-EET => 11,12-DHET. Reaction R07109: 11,12-EET + H2O <=> 11,12-DHET [EC 3.3.2.10]. Catalysed by soluble epoxide hydrolase / lipid-phosphate phosphatase (EPHX2, K08726). Genes: human EPHX2.
Arachidonate => 8,9-EET. Reaction R07051: Arachidonate + Oxygen + NADPH + H+ <=> 8,9-EET + NADP+ + H2O [EC 1.14.14.1, 1.14.14.-]. Catalysed by cytochrome P450 family 2 subfamily B (CYP2B, K07412); cytochrome P450 family 2 subfamily C (CYP2C, K07413); cytochrome P450 family 2 subfamily J (CYP2J, K07418); cytochrome P450 family 2 subfamily B6 (CYP2B6, K17709); cytochrome P450 family 2 subfamily C9 (CYP2C9, K17719). Genes: human CYP2B6, CYP2C19, CYP2C8, CYP2C9, CYP2C18, CYP2J2.
8,9-EET => 8,9-DHET. Reaction R07110: 8,9-EET + H2O <=> 8,9-DHET [EC 3.3.2.10]. Catalysed by soluble epoxide hydrolase / lipid-phosphate phosphatase (EPHX2, K08726). Genes: human EPHX2.
Arachidonate => 5,6-EET. Reaction R07052: Arachidonate + Oxygen + NADPH + H+ <=> 5,6-EET + NADP+ + H2O [EC 1.14.14.1, 1.14.14.-]. Catalysed by cytochrome P450 family 2 subfamily B (CYP2B, K07412); cytochrome P450 family 2 subfamily C (CYP2C, K07413); cytochrome P450 family 2 subfamily J (CYP2J, K07418); cytochrome P450 family 2 subfamily B6 (CYP2B6, K17709). Genes: human CYP2B6, CYP2C19, CYP2C8, CYP2C9, CYP2C18, CYP2J2.
5,6-EET => 5,6-DHET. Reaction R07111: 5,6-EET + H2O <=> 5,6-DHET [EC 3.3.2.10]. Catalysed by soluble epoxide hydrolase / lipid-phosphate phosphatase (EPHX2, K08726). Genes: human EPHX2.
Arachidonate => 8(S)-HPETE. Reaction R07053: Arachidonate + Oxygen <=> 8(S)-HPETE [EC 1.13.11.-]. Catalysed by arachidonate 15-lipoxygenase (second type) / 8-lipoxygenase (S-type) (ALOX15B, K08022). Genes: human ALOX15B.
Arachidonate => 16(R)-HETE. Reaction R07054: Arachidonate + Oxygen + NADPH + H+ <=> 16(R)-HETE + NADP+ + H2O [EC 1.14.14.1]. Catalysed by cytochrome P450 family 2 subfamily C (CYP2C, K07413). Genes: human CYP2C19, CYP2C8, CYP2C9, CYP2C18.
5,6-Epoxytetraene => Lipoxin A4. Reaction R07031: 5,6-Epoxytetraene + H2O <=> Lipoxin A4 [EC 3.3.2.-].
5,6-Epoxytetraene => Lipoxin B4. Reaction R07032: 5,6-Epoxytetraene + H2O <=> Lipoxin B4 [EC 3.3.2.-].

Other compounds on the map
9,11,15-Trihydroxy-prosta-5,13-dien-1-oic acid (C13809)
8(S)-HETE (C14776)
9(S)-HETE (C14779)
11(R)-HETE (C14780)
2,3-Dinor-8-iso prostaglandin F2alpha (C14794)
2,3-Dinor-8-iso prostaglandin F1alpha (C14795)
12(R)-HETE (C14822)
8(R)-HETE (C14824)

Related pathways
Linoleic acid metabolism (map00591)
Eicosanoids (map07034)

Cross-references
GO: 0019369

References
Spector AA et al. Epoxyeicosatrienoic acids (EETs): metabolism and biochemical function. Prog Lipid Res 43:55-90 (2004) doi:10.1016/S0163-7827(03)00049-3
Harman CA et al. Crystal structure of arachidonic acid bound to a mutant of prostaglandin endoperoxide H synthase-1 that forms predominantly 11-hydroperoxyeicosatetraenoic acid. J Biol Chem 279:42929-35 (2004) doi:10.1074/jbc.M403013200
Poloyac SM et al. The effect of isoniazid on CYP2E1- and CYP4A-mediated hydroxylation of arachidonic acid in the rat liver and kidney. Drug Metab Dispos 32:727-33 (2004) doi:10.1124/dmd.32.7.727
Chuang SS et al. CYP2U1, a novel human thymus- and brain-specific cytochrome P450, catalyzes omega- and (omega-1)-hydroxylation of fatty acids. J Biol Chem 279:6305-14 (2004) doi:10.1074/jbc.M311830200
Sacerdoti D et al. Role of cytochrome P450-dependent arachidonic acid metabolites in liver physiology and pathophysiology. Prostaglandins Other Lipid Mediat 72:51-71 (2003) doi:10.1016/S1098-8823(03)00077-7
Pfister SL et al. Rabbit aorta converts 15-HPETE to trihydroxyeicosatrienoic acids: potential role of cytochrome P450. Arch Biochem Biophys 420:142-52 (2003) doi:10.1016/j.abb.2003.09.026
Fleming I. Cytochrome p450 and vascular homeostasis. Circ Res 89:753-62 (2001) doi:10.1161/hh2101.099268
Qu W et al. Cytochrome P450 CYP2J9, a new mouse arachidonic acid omega-1 hydroxylase predominantly expressed in brain. J Biol Chem 276:25467-79 (2001) doi:10.1074/jbc.M100545200
Tsao CC et al. CYP2C40, a unique arachidonic acid 16-hydroxylase, is the major CYP2C in murine intestinal tract. Mol Pharmacol 58:279-87 (2000) doi:10.1124/mol.58.2.279
Pfister SL et al. Identification of the 11,14,15- and 11,12, 15-trihydroxyeicosatrienoic acids as endothelium-derived relaxing factors of rabbit aorta. J Biol Chem 273:30879-87 (1998) PMID:9812980
PubMed ids linked to this entry: 10908295, 11328810, 11679404, 14622984, 14626496, 14636671, 14660610, 15205388, 15292194, 9812980
